Reactions of a pathway with the enzymes measured for them
1. NAD+ + H2O + Chloroacetaldehyde <-> NADH + H+ + Chloroacetic acid
   aldehyde dehydrogenase (NAD+) (EC 1.2.1.3): Equus caballus ALDH2 (P12762)
2. NAD+ + Coenzyme A + Ethylene oxide <-> NADH + H+ + Acetyl-CoA
3. H2O + cis-1,3-Dichloropropene <-> HCl + cis-3-Chloro-2-propene-1-ol
4. NAD+ + H2O + Formaldehyde <-> NADH + H+ + Formate
   aldehyde dehydrogenase (NAD+) (EC 1.2.1.3): Equus caballus ALDH2 (P12762); Homo sapiens ALDH1A1 (P00352), ALDH2 (P05091), ALDH9A1 (P49189); Mesocricetus auratus ALDH2 (P81178); Mus musculus; Rattus norvegicus Aldh2 (P11884), Aldh1a1 (P51647)
   aminobutyraldehyde dehydrogenase (EC 1.2.1.19): Escherichia coli patD (P77674)
   aldehyde dehydrogenase [NAD(P)+] (EC 1.2.1.5): Saccharomyces cerevisiae
   inhibitors (-): 7-O-(2,3-Dihydroxypropyl)-daidzein; 7-O-2-(1,3-Dioxanyl)ethyl-daidzein; 7-O-4-Bromobutyl-daidzein; 7-O-4-Bromohexyl-daidzein; 7-O-Allyl-daidzein; 7-O-Ethyl-daidzein; 7-O-omega-Bromopropyl-daidzein; Daidzein-7-O-[omega-carboxydecyl] ether; Daidzin; Deczein; Diethyl maleate; Hepzein; Hexzein; Ononin; Phorone
5. H2O + 2 Formaldehyde <-> Methanol + Formate
6. H2O + 1,2-Dichloroethane <-> HCl + 2-Chloroethanol
7. H2O + trans-1,3-Dichloropropene <-> HCl + trans-3-Chloro-2-propene-1-ol
8. H2O + trans-3-Chloroacrylic acid <-> 3-Oxopropanoate + HCl
   In C-halide compounds (EC 3.8.1): Pseudomonas pavonaceae caaD2 (Q9EV84), caaD1 (Q9EV85)
9. H2O + cis-3-Chloroacrylic acid <-> 3-Oxopropanoate + HCl
   In C-halide compounds (EC 3.8.1): Coryneform bacterium cis-caaD (Q6VPE5)
10. ATP + 2 H+ + H2O + Reduced ferredoxin + Acetylene <-> ADP + Phosphate + Oxidized ferredoxin + Ethylene
11. 2 H+ + Tetrachloroethene <-> HCl + Trichloroethene
12. H2O + Chloroacetic acid <-> Glycolate + HCl
13. 3-Oxopropanoate <-> CO2 + Acetaldehyde
14. 2 H+ + Trichloroethene <-> HCl + trans-1,2-Dichloroethene
15. 2 H+ + Trichloroethene <-> HCl + cis-1,2-Dichloroethene
16. Acetaldehyde <-> H2O + Acetylene
17. 2 H+ + trans-1,2-Dichloroethene <-> HCl + Vinyl chloride
18. 2 H+ + cis-1,2-Dichloroethene <-> HCl + Vinyl chloride
19. 2 H+ + Vinyl chloride <-> HCl + Ethylene

Pathway: Chloroalkane and chloroalkene degradation (SABIO-RK).
Class: Xenobiotics Biodegradation and Metabolism